Monocrotophos
Musca domestica, Comparative Toxicogenomics Database, MeSH D008999

Interactions in context:
- cypermethrin promotes the reaction [Monocrotophos results in decreased activity of ACHE protein] (PMID 27988393)
- decamethrin promotes the reaction [Monocrotophos results in decreased activity of ACHE protein] (PMID 27988393)
